A compound

Properties
* Formula: C6H11O9P
* Exact mass: 258.0141
* Mol weight: 258.12

Reactions
* D-Glucose 6-phosphate + NADP+ <=> this compound + NADPH + H+ (R00835, EC 1.1.1.363, 1.1.1.49)
* this compound + H2O <=> 6-Phospho-D-gluconate (R02035, EC 3.1.1.31)
* beta-D-Glucose 6-phosphate + NADP+ <=> this compound + NADPH + H+ (R02736, EC 1.1.1.363, 1.1.1.49)
* D-Glucose 6-phosphate + Coenzyme F420 <=> this compound + Reduced coenzyme F420 (R09550, EC 1.1.98.2)
* D-Glucose 6-phosphate + NAD+ <=> this compound + NADH + H+ (R10520, EC 1.1.1.363, 1.1.1.388)
* beta-D-Glucose 6-phosphate + NAD+ <=> this compound + NADH + H+ (R10907, EC 1.1.1.363, 1.1.1.388)

Pathways
* Pentose phosphate pathway (map00030)
* Metabolic pathways (map01100)
* Biosynthesis of secondary metabolites (map01110)
* Microbial metabolism in diverse environments (map01120)
* Carbon metabolism (map01200)

Modules
* Pentose phosphate pathway (Pentose phosphate cycle) (M00004)
* Pentose phosphate pathway, oxidative phase, glucose-6P => ribulose-5P (M00006)
* Entner-Doudoroff pathway, glucose-6P => glyceraldehyde-3P + pyruvate (M00008)

This compound is D-Glucono-1,5-lactone 6-phosphate.
KEGG compound C01236
Also called: 6-Phospho-D-glucono-1,5-lactone

Cross-references
* PubChem: 4457
* ChEBI: 16938
* J-GLOBAL: J40.067J
